Compound: (S)-Indenestrol B
KEGG compound C14547

## Properties
* Formula: C18H18O2
* Exact mass: 266.1307
* Mol weight: 266.33

## Cross-references
* CAS: 115217-06-6
* PubChem: 17395547
* ChEBI: 34022
* NIKKAJI: J453.993A
